Drug: gamma-Aminobutyric acid (JAN)
KEGG drug D00058
Also called: Gammalon (TN)

## Properties
Formula: C4H9NO2
Exact mass: 103.0633
Mol weight: 103.12

## Efficacy
Brain metabolism enhancer, Neurotransmitter

## Pathways of the targets
Neuroactive ligand-receptor interaction (hsa04080)
GABAergic synapse (hsa04727)

## Class
Neuropsychiatric agent
DG01567  GABA-A receptor agonist
DG01565  GABA-B receptor agonist
DG03199  Antiepileptic agent
DG02037  GABA mimetic antiepileptic

## Classification
Anatomical Therapeutic Chemical (ATC) classification > N NERVOUS SYSTEM > N03 ANTIEPILEPTICS > N03A ANTIEPILEPTICS > N03AG Fatty acid derivatives > N03AG03 Aminobutyric acid
Therapeutic category of drugs in Japan > 2  Agents affecting individual organs > 21  Cardiovascular agents > 219  Miscellaneous > 2190  Miscellaneous
Drug groups > Neuropsychiatric agent > DG01567  GABA-A receptor agonist
Drug groups > Neuropsychiatric agent > DG01565  GABA-B receptor agonist
Drug groups > Neuropsychiatric agent > DG03199  Antiepileptic agent > DG02037  GABA mimetic antiepileptic
Target-based classification of drugs > G Protein-coupled receptors > Metabotropic glutamate receptor family > GABA (metabotropic) > GABBR
Target-based classification of drugs > Ion channels > Ligand-gated ion channels > GABA (ionotropic) > GABR

## Comment
Fatty acid derivative
Same as: C00334
Therapeutic category: 2190
ATC code: N03AG03

## Cross-references
CAS: 56-12-2
PubChem: 7847126
ChEBI: 16865
PDB-CCD: ABU[PDBj]
LigandBox: D00058
J-GLOBAL: J1.375G
